Organism: Bos taurus

Reactions
CDP-Ethanolamine + DG(15:0/16:0/0:0) => Cytidine monophosphate + PE(15:0/16:0)
CDP-Ethanolamine + DG(15:0/16:1(9Z)/0:0) => Cytidine monophosphate + PE(15:0/16:1(9Z))
CDP-Ethanolamine + DG(15:0/18:0/0:0) => Cytidine monophosphate + PE(15:0/18:0)
CDP-Ethanolamine + DG(15:0/18:1(11Z)/0:0) => Cytidine monophosphate + PE(15:0/18:1(11Z))
CDP-Ethanolamine + DG(15:0/18:1(9Z)/0:0) => Cytidine monophosphate + PE(15:0/18:1(9Z))
CDP-Ethanolamine + DG(15:0/18:2(9Z,12Z)/0:0) => Cytidine monophosphate + PE(15:0/18:2(9Z,12Z))
CDP-Ethanolamine + DG(15:0/18:3(6Z,9Z,12Z)/0:0) => Cytidine monophosphate + PE(15:0/18:3(6Z,9Z,12Z))
CDP-Ethanolamine + DG(15:0/18:3(9Z,12Z,15Z)/0:0) => Cytidine monophosphate + PE(15:0/18:3(9Z,12Z,15Z))
CDP-Ethanolamine + DG(15:0/18:4(6Z,9Z,12Z,15Z)/0:0) => Cytidine monophosphate + PE(15:0/18:4(6Z,9Z,12Z,15Z))
CDP-Ethanolamine + DG(15:0/20:0/0:0) => Cytidine monophosphate + PE(15:0/20:0)
CDP-Ethanolamine + DG(15:0/20:1(11Z)/0:0) => Cytidine monophosphate + PE(15:0/20:1(11Z))
CDP-Ethanolamine + DG(15:0/20:2(11Z,14Z)/0:0) => Cytidine monophosphate + PE(15:0/20:2(11Z,14Z))
CDP-Ethanolamine + DG(15:0/20:3(5Z,8Z,11Z)/0:0) => Cytidine monophosphate + PE(15:0/20:3(5Z,8Z,11Z))

Associated metabolites
Magnesium; Manganese; Selenium; CDP; CDP-Ethanolamine; Selenocysteine

Pathways
Phosphatidylcholine Biosynthesis (SMP0072037); Phosphatidylcholine Biosynthesis PC(14:0/14:0) (SMP0080430); Phosphatidylcholine Biosynthesis PC(14:0/14:1(9Z)) (SMP0080431); Phosphatidylcholine Biosynthesis PC(14:0/15:0) (SMP0080432); Phosphatidylcholine Biosynthesis PC(14:0/16:0) (SMP0080433); Phosphatidylcholine Biosynthesis PC(14:0/16:1(9Z)) (SMP0080434); Phosphatidylcholine Biosynthesis PC(14:0/18:0) (SMP0080435); Phosphatidylcholine Biosynthesis PC(14:0/18:1(11Z)) (SMP0080436); Phosphatidylcholine Biosynthesis PC(14:0/18:1(9Z)) (SMP0080437); Phosphatidylcholine Biosynthesis PC(14:0/18:2(9Z,12Z)) (SMP0080438); Phosphatidylcholine Biosynthesis PC(14:0/18:3(6Z,9Z,12Z)) (SMP0080439); Phosphatidylcholine Biosynthesis PC(14:0/18:3(9Z,12Z,15Z)) (SMP0080440); Phosphatidylcholine Biosynthesis PC(14:0/18:4(6Z,9Z,12Z,15Z)) (SMP0080441); Phosphatidylcholine Biosynthesis PC(14:0/20:0) (SMP0080442); Phosphatidylcholine Biosynthesis PC(14:0/20:1(11Z)) (SMP0080443); Phosphatidylcholine Biosynthesis PC(14:0/20:2(11Z,14Z)) (SMP0080444); Phosphatidylcholine Biosynthesis PC(14:0/20:3(5Z,8Z,11Z)) (SMP0080445); Phosphatidylcholine Biosynthesis PC(14:0/20:3(8Z,11Z,14Z)) (SMP0080446); Phosphatidylcholine Biosynthesis PC(14:0/20:4(5Z,8Z,11Z,14Z)) (SMP0080447); Phosphatidylcholine Biosynthesis PC(14:0/20:4(8Z,11Z,14Z,17Z)) (SMP0080448); Phosphatidylcholine Biosynthesis PC(14:0/20:5(5Z,8Z,11Z,14Z,17Z)) (SMP0080449); Phosphatidylcholine Biosynthesis PC(14:0/22:0) (SMP0080450); Phosphatidylcholine Biosynthesis PC(14:0/22:1(13Z)) (SMP0080451); Phosphatidylcholine Biosynthesis PC(14:0/22:2(13Z,16Z)) (SMP0080452); Phosphatidylcholine Biosynthesis PC(14:0/22:4(7Z,10Z,13Z,16Z)) (SMP0080453); Phosphatidylcholine Biosynthesis PC(14:0/22:5(4Z,7Z,10Z,13Z,16Z)) (SMP0080454); Phosphatidylcholine Biosynthesis PC(14:0/22:5(7Z,10Z,13Z,16Z,19Z)) (SMP0080455); Phosphatidylcholine Biosynthesis PC(14:0/22:6(4Z,7Z,10Z,13Z,16Z,19Z)) (SMP0080456); Phosphatidylcholine Biosynthesis PC(14:0/24:0) (SMP0080457); Phosphatidylcholine Biosynthesis PC(14:0/24:1(15Z)) (SMP0080458); Phosphatidylcholine Biosynthesis PC(14:1(9Z)/14:1(9Z)) (SMP0080459); Phosphatidylcholine Biosynthesis PC(14:1(9Z)/15:0) (SMP0080460); Phosphatidylcholine Biosynthesis PC(14:1(9Z)/16:0) (SMP0080461); Phosphatidylcholine Biosynthesis PC(14:1(9Z)/16:1(9Z)) (SMP0080462); Phosphatidylcholine Biosynthesis PC(14:1(9Z)/18:0) (SMP0080463); Phosphatidylcholine Biosynthesis PC(14:1(9Z)/18:1(11Z)) (SMP0080464); Phosphatidylcholine Biosynthesis PC(14:1(9Z)/18:1(9Z)) (SMP0080465); Phosphatidylcholine Biosynthesis PC(14:1(9Z)/18:2(9Z,12Z)) (SMP0080466); Phosphatidylcholine Biosynthesis PC(14:1(9Z)/18:3(6Z,9Z,12Z)) (SMP0080467); Phosphatidylcholine Biosynthesis PC(14:1(9Z)/18:3(9Z,12Z,15Z)) (SMP0080468); Phosphatidylcholine Biosynthesis PC(14:1(9Z)/18:4(6Z,9Z,12Z,15Z)) (SMP0080469); Phosphatidylcholine Biosynthesis PC(14:1(9Z)/20:0) (SMP0080470); Phosphatidylcholine Biosynthesis PC(14:1(9Z)/20:1(11Z)) (SMP0080471); Phosphatidylcholine Biosynthesis PC(14:1(9Z)/20:2(11Z,14Z)) (SMP0080472); Phosphatidylcholine Biosynthesis PC(14:1(9Z)/20:3(5Z,8Z,11Z)) (SMP0080473); Phosphatidylcholine Biosynthesis PC(14:1(9Z)/20:3(8Z,11Z,14Z)) (SMP0080474); Phosphatidylcholine Biosynthesis PC(14:1(9Z)/20:4(5Z,8Z,11Z,14Z)) (SMP0080475); Phosphatidylcholine Biosynthesis PC(14:1(9Z)/20:4(8Z,11Z,14Z,17Z)) (SMP0080476); Phosphatidylcholine Biosynthesis PC(14:1(9Z)/20:5(5Z,8Z,11Z,14Z,17Z)) (SMP0080477); Phosphatidylcholine Biosynthesis PC(14:1(9Z)/22:0) (SMP0080478); Phosphatidylcholine Biosynthesis PC(14:1(9Z)/22:1(13Z)) (SMP0080479); Phosphatidylcholine Biosynthesis PC(14:1(9Z)/22:2(13Z,16Z)) (SMP0080480); Phosphatidylcholine Biosynthesis PC(14:1(9Z)/22:4(7Z,10Z,13Z,16Z)) (SMP0080481); Phosphatidylcholine Biosynthesis PC(14:1(9Z)/22:5(4Z,7Z,10Z,13Z,16Z)) (SMP0080482); Phosphatidylcholine Biosynthesis PC(14:1(9Z)/22:5(7Z,10Z,13Z,16Z,19Z)) (SMP0080483); Phosphatidylcholine Biosynthesis PC(14:1(9Z)/22:6(4Z,7Z,10Z,13Z,16Z,19Z)) (SMP0080484); Phosphatidylcholine Biosynthesis PC(14:1(9Z)/24:0) (SMP0080485); Phosphatidylcholine Biosynthesis PC(14:1(9Z)/24:1(15Z)) (SMP0080486); Phosphatidylcholine Biosynthesis PC(15:0/15:0) (SMP0080487); Phosphatidylcholine Biosynthesis PC(15:0/16:0) (SMP0080488); Phosphatidylcholine Biosynthesis PC(15:0/16:1(9Z)) (SMP0080489); Phosphatidylcholine Biosynthesis PC(15:0/18:0) (SMP0080490); Phosphatidylcholine Biosynthesis PC(15:0/18:1(11Z)) (SMP0080491); Phosphatidylcholine Biosynthesis PC(15:0/18:1(9Z)) (SMP0080492); Phosphatidylcholine Biosynthesis PC(15:0/18:2(9Z,12Z)) (SMP0080493); Phosphatidylcholine Biosynthesis PC(15:0/18:3(6Z,9Z,12Z)) (SMP0080494); Phosphatidylcholine Biosynthesis PC(15:0/18:3(9Z,12Z,15Z)) (SMP0080495); Phosphatidylcholine Biosynthesis PC(15:0/18:4(6Z,9Z,12Z,15Z)) (SMP0080496); Phosphatidylcholine Biosynthesis PC(15:0/20:0) (SMP0080497); Phosphatidylcholine Biosynthesis PC(15:0/20:1(11Z)) (SMP0080498); Phosphatidylcholine Biosynthesis PC(15:0/20:2(11Z,14Z)) (SMP0080499); Phosphatidylcholine Biosynthesis PC(15:0/20:3(5Z,8Z,11Z)) (SMP0080500); Phosphatidylcholine Biosynthesis PC(15:0/20:3(8Z,11Z,14Z)) (SMP0080501); Phosphatidylcholine Biosynthesis PC(15:0/20:4(5Z,8Z,11Z,14Z)) (SMP0080502); Phosphatidylcholine Biosynthesis PC(15:0/20:4(8Z,11Z,14Z,17Z)) (SMP0080503); Phosphatidylcholine Biosynthesis PC(15:0/20:5(5Z,8Z,11Z,14Z,17Z)) (SMP0080504); Phosphatidylcholine Biosynthesis PC(15:0/22:0) (SMP0080505); Phosphatidylcholine Biosynthesis PC(15:0/22:1(13Z)) (SMP0080506); Phosphatidylcholine Biosynthesis PC(15:0/22:2(13Z,16Z)) (SMP0080507); Phosphatidylcholine Biosynthesis PC(15:0/22:4(7Z,10Z,13Z,16Z)) (SMP0080508); Phosphatidylcholine Biosynthesis PC(15:0/22:5(4Z,7Z,10Z,13Z,16Z)) (SMP0080509); Phosphatidylcholine Biosynthesis PC(15:0/22:5(7Z,10Z,13Z,16Z,19Z)) (SMP0080510); Phosphatidylcholine Biosynthesis PC(15:0/22:6(4Z,7Z,10Z,13Z,16Z,19Z)) (SMP0080511); Phosphatidylcholine Biosynthesis PC(15:0/24:0) (SMP0080512); Phosphatidylcholine Biosynthesis PC(15:0/24:1(15Z)) (SMP0080513); Phosphatidylcholine Biosynthesis PC(16:0/16:0) (SMP0080514); Phosphatidylcholine Biosynthesis PC(16:0/16:1(9Z)) (SMP0080515); Phosphatidylcholine Biosynthesis PC(16:0/18:0) (SMP0080516); Phosphatidylcholine Biosynthesis PC(16:0/18:1(11Z)) (SMP0080517); Phosphatidylcholine Biosynthesis PC(16:0/18:1(9Z)) (SMP0080518); Phosphatidylcholine Biosynthesis PC(16:0/18:2(9Z,12Z)) (SMP0080519); Phosphatidylcholine Biosynthesis PC(16:0/18:3(6Z,9Z,12Z)) (SMP0080520); Phosphatidylcholine Biosynthesis PC(16:0/18:3(9Z,12Z,15Z)) (SMP0080521); Phosphatidylcholine Biosynthesis PC(16:0/18:4(6Z,9Z,12Z,15Z)) (SMP0080522); Phosphatidylcholine Biosynthesis PC(16:0/20:0) (SMP0080523); Phosphatidylcholine Biosynthesis PC(16:0/20:1(11Z)) (SMP0080524); Phosphatidylcholine Biosynthesis PC(16:0/20:2(11Z,14Z)) (SMP0080525); Phosphatidylcholine Biosynthesis PC(16:0/20:3(5Z,8Z,11Z)) (SMP0080526); Phosphatidylcholine Biosynthesis PC(16:0/20:3(8Z,11Z,14Z)) (SMP0080527); Phosphatidylcholine Biosynthesis PC(16:0/20:4(5Z,8Z,11Z,14Z)) (SMP0080528); Phosphatidylcholine Biosynthesis PC(16:0/20:4(8Z,11Z,14Z,17Z)) (SMP0080529); Phosphatidylcholine Biosynthesis PC(16:0/20:5(5Z,8Z,11Z,14Z,17Z)) (SMP0080530); Phosphatidylcholine Biosynthesis PC(16:0/22:0) (SMP0080531); Phosphatidylcholine Biosynthesis PC(16:0/22:1(13Z)) (SMP0080532); Phosphatidylcholine Biosynthesis PC(16:0/22:2(13Z,16Z)) (SMP0080533); Phosphatidylcholine Biosynthesis PC(16:0/22:4(7Z,10Z,13Z,16Z)) (SMP0080534); Phosphatidylcholine Biosynthesis PC(16:0/22:5(4Z,7Z,10Z,13Z,16Z)) (SMP0080535); Phosphatidylcholine Biosynthesis PC(16:0/22:5(7Z,10Z,13Z,16Z,19Z)) (SMP0080536); Phosphatidylcholine Biosynthesis PC(16:0/22:6(4Z,7Z,10Z,13Z,16Z,19Z)) (SMP0080537); Phosphatidylcholine Biosynthesis PC(16:0/24:0) (SMP0080538); Phosphatidylcholine Biosynthesis PC(16:0/24:1(15Z)) (SMP0080539); Phosphatidylcholine Biosynthesis PC(16:1(9Z)/16:1(9Z)) (SMP0080540); Phosphatidylcholine Biosynthesis PC(16:1(9Z)/18:0) (SMP0080541); Phosphatidylcholine Biosynthesis PC(16:1(9Z)/18:1(11Z)) (SMP0080542); Phosphatidylcholine Biosynthesis PC(16:1(9Z)/18:1(9Z)) (SMP0080543); Phosphatidylcholine Biosynthesis PC(16:1(9Z)/18:2(9Z,12Z)) (SMP0080544); Phosphatidylcholine Biosynthesis PC(16:1(9Z)/18:3(6Z,9Z,12Z)) (SMP0080545); Phosphatidylcholine Biosynthesis PC(16:1(9Z)/18:3(9Z,12Z,15Z)) (SMP0080546); Phosphatidylcholine Biosynthesis PC(16:1(9Z)/18:4(6Z,9Z,12Z,15Z)) (SMP0080547); Phosphatidylcholine Biosynthesis PC(16:1(9Z)/20:0) (SMP0080548); Phosphatidylcholine Biosynthesis PC(16:1(9Z)/20:1(11Z)) (SMP0080549); Phosphatidylcholine Biosynthesis PC(16:1(9Z)/20:2(11Z,14Z)) (SMP0080550); Phosphatidylcholine Biosynthesis PC(16:1(9Z)/20:3(5Z,8Z,11Z)) (SMP0080551); Phosphatidylcholine Biosynthesis PC(16:1(9Z)/20:3(8Z,11Z,14Z)) (SMP0080552); Phosphatidylcholine Biosynthesis PC(16:1(9Z)/20:4(5Z,8Z,11Z,14Z)) (SMP0080553); Phosphatidylcholine Biosynthesis PC(16:1(9Z)/20:4(8Z,11Z,14Z,17Z)) (SMP0080554); Phosphatidylcholine Biosynthesis PC(16:1(9Z)/20:5(5Z,8Z,11Z,14Z,17Z)) (SMP0080555); Phosphatidylcholine Biosynthesis PC(16:1(9Z)/22:0) (SMP0080556); Phosphatidylcholine Biosynthesis PC(16:1(9Z)/22:1(13Z)) (SMP0080557); Phosphatidylcholine Biosynthesis PC(16:1(9Z)/22:2(13Z,16Z)) (SMP0080558); Phosphatidylcholine Biosynthesis PC(16:1(9Z)/22:4(7Z,10Z,13Z,16Z)) (SMP0080559); Phosphatidylcholine Biosynthesis PC(16:1(9Z)/22:5(4Z,7Z,10Z,13Z,16Z)) (SMP0080560); Phosphatidylcholine Biosynthesis PC(16:1(9Z)/22:5(7Z,10Z,13Z,16Z,19Z)) (SMP0080561); Phosphatidylcholine Biosynthesis PC(16:1(9Z)/22:6(4Z,7Z,10Z,13Z,16Z,19Z)) (SMP0080562); Phosphatidylcholine Biosynthesis PC(16:1(9Z)/24:0) (SMP0080563); Phosphatidylcholine Biosynthesis PC(16:1(9Z)/24:1(15Z)) (SMP0080564); Phosphatidylcholine Biosynthesis PC(18:0/18:0) (SMP0080565); Phosphatidylcholine Biosynthesis PC(18:0/18:1(11Z)) (SMP0080566); Phosphatidylcholine Biosynthesis PC(18:0/18:1(9Z)) (SMP0080567); Phosphatidylcholine Biosynthesis PC(18:0/18:2(9Z,12Z)) (SMP0080568); Phosphatidylcholine Biosynthesis PC(18:0/18:3(6Z,9Z,12Z)) (SMP0080569); Phosphatidylcholine Biosynthesis PC(18:0/18:3(9Z,12Z,15Z)) (SMP0080570); Phosphatidylcholine Biosynthesis PC(18:0/18:4(6Z,9Z,12Z,15Z)) (SMP0080571); Phosphatidylcholine Biosynthesis PC(18:0/20:0) (SMP0080572); Phosphatidylcholine Biosynthesis PC(18:0/20:1(11Z)) (SMP0080573); Phosphatidylcholine Biosynthesis PC(18:0/20:2(11Z,14Z)) (SMP0080574); Phosphatidylcholine Biosynthesis PC(18:0/20:3(5Z,8Z,11Z)) (SMP0080575); Phosphatidylcholine Biosynthesis PC(18:0/20:3(8Z,11Z,14Z)) (SMP0080576); Phosphatidylcholine Biosynthesis PC(18:0/20:4(5Z,8Z,11Z,14Z)) (SMP0080577); Phosphatidylcholine Biosynthesis PC(18:0/20:4(8Z,11Z,14Z,17Z)) (SMP0080578); Phosphatidylcholine Biosynthesis PC(18:0/20:5(5Z,8Z,11Z,14Z,17Z)) (SMP0080579); Phosphatidylcholine Biosynthesis PC(18:0/22:0) (SMP0080580); Phosphatidylcholine Biosynthesis PC(18:0/22:1(13Z)) (SMP0080581); Phosphatidylcholine Biosynthesis PC(18:0/22:2(13Z,16Z)) (SMP0080582); Phosphatidylcholine Biosynthesis PC(18:0/22:4(7Z,10Z,13Z,16Z)) (SMP0080583); Phosphatidylcholine Biosynthesis PC(18:0/22:5(4Z,7Z,10Z,13Z,16Z)) (SMP0080584); Phosphatidylcholine Biosynthesis PC(18:0/22:5(7Z,10Z,13Z,16Z,19Z)) (SMP0080585); Phosphatidylcholine Biosynthesis PC(18:0/22:6(4Z,7Z,10Z,13Z,16Z,19Z)) (SMP0080586); Phosphatidylcholine Biosynthesis PC(18:0/24:0) (SMP0080587); Phosphatidylcholine Biosynthesis PC(18:0/24:1(15Z)) (SMP0080588); Phosphatidylcholine Biosynthesis PC(18:1(11Z)/18:1(11Z)) (SMP0080589); Phosphatidylcholine Biosynthesis PC(18:1(11Z)/18:1(9Z)) (SMP0080590); Phosphatidylcholine Biosynthesis PC(18:1(11Z)/18:2(9Z,12Z)) (SMP0080591); Phosphatidylcholine Biosynthesis PC(18:1(11Z)/18:3(6Z,9Z,12Z)) (SMP0080592); Phosphatidylcholine Biosynthesis PC(18:1(11Z)/18:3(9Z,12Z,15Z)) (SMP0080593); Phosphatidylcholine Biosynthesis PC(18:1(11Z)/18:4(6Z,9Z,12Z,15Z)) (SMP0080594); Phosphatidylcholine Biosynthesis PC(18:1(11Z)/20:0) (SMP0080595); Phosphatidylcholine Biosynthesis PC(18:1(11Z)/20:1(11Z)) (SMP0080596); Phosphatidylcholine Biosynthesis PC(18:1(11Z)/20:2(11Z,14Z)) (SMP0080597); Phosphatidylcholine Biosynthesis PC(18:1(11Z)/20:3(5Z,8Z,11Z)) (SMP0080598); Phosphatidylcholine Biosynthesis PC(18:1(11Z)/20:3(8Z,11Z,14Z)) (SMP0080599); Phosphatidylcholine Biosynthesis PC(18:1(11Z)/20:4(5Z,8Z,11Z,14Z)) (SMP0080600); Phosphatidylcholine Biosynthesis PC(18:1(11Z)/20:4(8Z,11Z,14Z,17Z)) (SMP0080601); Phosphatidylcholine Biosynthesis PC(18:1(11Z)/20:5(5Z,8Z,11Z,14Z,17Z)) (SMP0080602); Phosphatidylcholine Biosynthesis PC(18:1(11Z)/22:0) (SMP0080603); Phosphatidylcholine Biosynthesis PC(18:1(11Z)/22:1(13Z)) (SMP0080604); Phosphatidylcholine Biosynthesis PC(18:1(11Z)/22:2(13Z,16Z)) (SMP0080605); Phosphatidylcholine Biosynthesis PC(18:1(11Z)/22:4(7Z,10Z,13Z,16Z)) (SMP0080606); Phosphatidylcholine Biosynthesis PC(18:1(11Z)/22:5(4Z,7Z,10Z,13Z,16Z)) (SMP0080607); Phosphatidylcholine Biosynthesis PC(18:1(11Z)/22:5(7Z,10Z,13Z,16Z,19Z)) (SMP0080608); Phosphatidylcholine Biosynthesis PC(18:1(11Z)/22:6(4Z,7Z,10Z,13Z,16Z,19Z)) (SMP0080609); Phosphatidylcholine Biosynthesis PC(18:1(11Z)/24:0) (SMP0080610); Phosphatidylcholine Biosynthesis PC(18:1(11Z)/24:1(15Z)) (SMP0080611); Phosphatidylcholine Biosynthesis PC(18:1(9Z)/18:1(9Z)) (SMP0080612); Phosphatidylcholine Biosynthesis PC(18:1(9Z)/18:2(9Z,12Z)) (SMP0080613); Phosphatidylcholine Biosynthesis PC(18:1(9Z)/18:3(6Z,9Z,12Z)) (SMP0080614); Phosphatidylcholine Biosynthesis PC(18:1(9Z)/18:3(9Z,12Z,15Z)) (SMP0080615); Phosphatidylcholine Biosynthesis PC(18:1(9Z)/18:4(6Z,9Z,12Z,15Z)) (SMP0080616); Phosphatidylcholine Biosynthesis PC(18:1(9Z)/20:0) (SMP0080617); Phosphatidylcholine Biosynthesis PC(18:1(9Z)/20:1(11Z)) (SMP0080618); Phosphatidylcholine Biosynthesis PC(18:1(9Z)/20:2(11Z,14Z)) (SMP0080619); Phosphatidylcholine Biosynthesis PC(18:1(9Z)/20:3(5Z,8Z,11Z)) (SMP0080620); Phosphatidylcholine Biosynthesis PC(18:1(9Z)/20:3(8Z,11Z,14Z)) (SMP0080621); Phosphatidylcholine Biosynthesis PC(18:1(9Z)/20:4(5Z,8Z,11Z,14Z)) (SMP0080622); Phosphatidylcholine Biosynthesis PC(18:1(9Z)/20:4(8Z,11Z,14Z,17Z)) (SMP0080623); Phosphatidylcholine Biosynthesis PC(18:1(9Z)/20:5(5Z,8Z,11Z,14Z,17Z)) (SMP0080624); Phosphatidylcholine Biosynthesis PC(18:1(9Z)/22:0) (SMP0080625); Phosphatidylcholine Biosynthesis PC(18:1(9Z)/22:1(13Z)) (SMP0080626); Phosphatidylcholine Biosynthesis PC(18:1(9Z)/22:2(13Z,16Z)) (SMP0080627); Phosphatidylcholine Biosynthesis PC(18:1(9Z)/22:4(7Z,10Z,13Z,16Z)) (SMP0080628); Phosphatidylcholine Biosynthesis PC(18:1(9Z)/22:5(4Z,7Z,10Z,13Z,16Z)) (SMP0080629); Phosphatidylcholine Biosynthesis PC(18:1(9Z)/22:5(7Z,10Z,13Z,16Z,19Z)) (SMP0080630); Phosphatidylcholine Biosynthesis PC(18:1(9Z)/22:6(4Z,7Z,10Z,13Z,16Z,19Z)) (SMP0080631); Phosphatidylcholine Biosynthesis PC(18:1(9Z)/24:0) (SMP0080632); Phosphatidylcholine Biosynthesis PC(18:1(9Z)/24:1(15Z)) (SMP0080633); Phosphatidylcholine Biosynthesis PC(18:2(9Z,12Z)/18:2(9Z,12Z)) (SMP0080634); Phosphatidylcholine Biosynthesis PC(18:2(9Z,12Z)/18:3(6Z,9Z,12Z)) (SMP0080635); Phosphatidylcholine Biosynthesis PC(18:2(9Z,12Z)/18:3(9Z,12Z,15Z)) (SMP0080636); Phosphatidylcholine Biosynthesis PC(18:2(9Z,12Z)/18:4(6Z,9Z,12Z,15Z)) (SMP0080637); Phosphatidylcholine Biosynthesis PC(18:2(9Z,12Z)/20:0) (SMP0080638); Phosphatidylcholine Biosynthesis PC(18:2(9Z,12Z)/20:1(11Z)) (SMP0080639); Phosphatidylcholine Biosynthesis PC(18:2(9Z,12Z)/20:2(11Z,14Z)) (SMP0080640); Phosphatidylcholine Biosynthesis PC(18:2(9Z,12Z)/20:3(5Z,8Z,11Z)) (SMP0080641); Phosphatidylcholine Biosynthesis PC(18:2(9Z,12Z)/20:3(8Z,11Z,14Z)) (SMP0080642); Phosphatidylcholine Biosynthesis PC(18:2(9Z,12Z)/20:4(5Z,8Z,11Z,14Z)) (SMP0080643); Phosphatidylcholine Biosynthesis PC(18:2(9Z,12Z)/20:4(8Z,11Z,14Z,17Z)) (SMP0080644); Phosphatidylcholine Biosynthesis PC(18:2(9Z,12Z)/20:5(5Z,8Z,11Z,14Z,17Z)) (SMP0080645); Phosphatidylcholine Biosynthesis PC(18:2(9Z,12Z)/22:0) (SMP0080646); Phosphatidylcholine Biosynthesis PC(18:2(9Z,12Z)/22:1(13Z)) (SMP0080647); Phosphatidylcholine Biosynthesis PC(18:2(9Z,12Z)/22:2(13Z,16Z)) (SMP0080648); Phosphatidylcholine Biosynthesis PC(18:2(9Z,12Z)/22:4(7Z,10Z,13Z,16Z)) (SMP0080649); Phosphatidylcholine Biosynthesis PC(18:2(9Z,12Z)/22:5(4Z,7Z,10Z,13Z,16Z)) (SMP0080650); Phosphatidylcholine Biosynthesis PC(18:2(9Z,12Z)/22:5(7Z,10Z,13Z,16Z,19Z)) (SMP0080651); Phosphatidylcholine Biosynthesis PC(18:2(9Z,12Z)/22:6(4Z,7Z,10Z,13Z,16Z,19Z)) (SMP0080652); Phosphatidylcholine Biosynthesis PC(18:2(9Z,12Z)/24:0) (SMP0080653); Phosphatidylcholine Biosynthesis PC(18:2(9Z,12Z)/24:1(15Z)) (SMP0080654); Phosphatidylcholine Biosynthesis PC(18:3(6Z,9Z,12Z)/18:3(6Z,9Z,12Z)) (SMP0080655); Phosphatidylcholine Biosynthesis PC(18:3(6Z,9Z,12Z)/18:3(9Z,12Z,15Z)) (SMP0080656); Phosphatidylcholine Biosynthesis PC(18:3(6Z,9Z,12Z)/18:4(6Z,9Z,12Z,15Z)) (SMP0080657); Phosphatidylcholine Biosynthesis PC(18:3(6Z,9Z,12Z)/20:0) (SMP0080658); Phosphatidylcholine Biosynthesis PC(18:3(6Z,9Z,12Z)/20:1(11Z)) (SMP0080659); Phosphatidylcholine Biosynthesis PC(18:3(6Z,9Z,12Z)/20:2(11Z,14Z)) (SMP0080660); Phosphatidylcholine Biosynthesis PC(18:3(6Z,9Z,12Z)/20:3(5Z,8Z,11Z)) (SMP0080661); Phosphatidylcholine Biosynthesis PC(18:3(6Z,9Z,12Z)/20:3(8Z,11Z,14Z)) (SMP0080662); Phosphatidylcholine Biosynthesis PC(18:3(6Z,9Z,12Z)/20:4(5Z,8Z,11Z,14Z)) (SMP0080663); Phosphatidylcholine Biosynthesis PC(18:3(6Z,9Z,12Z)/20:4(8Z,11Z,14Z,17Z)) (SMP0080664); Phosphatidylcholine Biosynthesis PC(18:3(6Z,9Z,12Z)/20:5(5Z,8Z,11Z,14Z,17Z)) (SMP0080665); Phosphatidylcholine Biosynthesis PC(18:3(6Z,9Z,12Z)/22:0) (SMP0080666); Phosphatidylcholine Biosynthesis PC(18:3(6Z,9Z,12Z)/22:1(13Z)) (SMP0080667); Phosphatidylcholine Biosynthesis PC(18:3(6Z,9Z,12Z)/22:2(13Z,16Z)) (SMP0080668); Phosphatidylcholine Biosynthesis PC(18:3(6Z,9Z,12Z)/22:4(7Z,10Z,13Z,16Z)) (SMP0080669); Phosphatidylcholine Biosynthesis PC(18:3(6Z,9Z,12Z)/22:5(4Z,7Z,10Z,13Z,16Z)) (SMP0080670); Phosphatidylcholine Biosynthesis PC(18:3(6Z,9Z,12Z)/22:5(7Z,10Z,13Z,16Z,19Z)) (SMP0080671); Phosphatidylcholine Biosynthesis PC(18:3(6Z,9Z,12Z)/22:6(4Z,7Z,10Z,13Z,16Z,19Z)) (SMP0080672); Phosphatidylcholine Biosynthesis PC(18:3(6Z,9Z,12Z)/24:0) (SMP0080673); Phosphatidylcholine Biosynthesis PC(18:3(6Z,9Z,12Z)/24:1(15Z)) (SMP0080674); Phosphatidylcholine Biosynthesis PC(18:3(9Z,12Z,15Z)/18:3(9Z,12Z,15Z)) (SMP0080675); Phosphatidylcholine Biosynthesis PC(18:3(9Z,12Z,15Z)/18:4(6Z,9Z,12Z,15Z)) (SMP0080676); Phosphatidylcholine Biosynthesis PC(18:3(9Z,12Z,15Z)/20:0) (SMP0080677); Phosphatidylcholine Biosynthesis PC(18:3(9Z,12Z,15Z)/20:1(11Z)) (SMP0080678); Phosphatidylcholine Biosynthesis PC(18:3(9Z,12Z,15Z)/20:2(11Z,14Z)) (SMP0080679); Phosphatidylcholine Biosynthesis PC(18:3(9Z,12Z,15Z)/20:3(5Z,8Z,11Z)) (SMP0080680); Phosphatidylcholine Biosynthesis PC(18:3(9Z,12Z,15Z)/20:3(8Z,11Z,14Z)) (SMP0080681); Phosphatidylcholine Biosynthesis PC(18:3(9Z,12Z,15Z)/20:4(5Z,8Z,11Z,14Z)) (SMP0080682); Phosphatidylcholine Biosynthesis PC(18:3(9Z,12Z,15Z)/20:4(8Z,11Z,14Z,17Z)) (SMP0080683); Phosphatidylcholine Biosynthesis PC(18:3(9Z,12Z,15Z)/20:5(5Z,8Z,11Z,14Z,17Z)) (SMP0080684); Phosphatidylcholine Biosynthesis PC(18:3(9Z,12Z,15Z)/22:0) (SMP0080685); Phosphatidylcholine Biosynthesis PC(18:3(9Z,12Z,15Z)/22:1(13Z)) (SMP0080686); Phosphatidylcholine Biosynthesis PC(18:3(9Z,12Z,15Z)/22:2(13Z,16Z)) (SMP0080687); Phosphatidylcholine Biosynthesis PC(18:3(9Z,12Z,15Z)/22:4(7Z,10Z,13Z,16Z)) (SMP0080688); Phosphatidylcholine Biosynthesis PC(18:3(9Z,12Z,15Z)/22:5(4Z,7Z,10Z,13Z,16Z)) (SMP0080689); Phosphatidylcholine Biosynthesis PC(18:3(9Z,12Z,15Z)/22:5(7Z,10Z,13Z,16Z,19Z)) (SMP0080690); Phosphatidylcholine Biosynthesis PC(18:3(9Z,12Z,15Z)/22:6(4Z,7Z,10Z,13Z,16Z,19Z)) (SMP0080691); Phosphatidylcholine Biosynthesis PC(18:3(9Z,12Z,15Z)/24:0) (SMP0080692); Phosphatidylcholine Biosynthesis PC(18:3(9Z,12Z,15Z)/24:1(15Z)) (SMP0080693); Phosphatidylcholine Biosynthesis PC(18:4(6Z,9Z,12Z,15Z)/18:4(6Z,9Z,12Z,15Z)) (SMP0080694); Phosphatidylcholine Biosynthesis PC(18:4(6Z,9Z,12Z,15Z)/20:0) (SMP0080695); Phosphatidylcholine Biosynthesis PC(18:4(6Z,9Z,12Z,15Z)/20:1(11Z)) (SMP0080696); Phosphatidylcholine Biosynthesis PC(18:4(6Z,9Z,12Z,15Z)/20:2(11Z,14Z)) (SMP0080697); Phosphatidylcholine Biosynthesis PC(18:4(6Z,9Z,12Z,15Z)/20:3(5Z,8Z,11Z)) (SMP0080698); Phosphatidylcholine Biosynthesis PC(18:4(6Z,9Z,12Z,15Z)/20:3(8Z,11Z,14Z)) (SMP0080699); Phosphatidylcholine Biosynthesis PC(18:4(6Z,9Z,12Z,15Z)/20:4(5Z,8Z,11Z,14Z)) (SMP0080700); Phosphatidylcholine Biosynthesis PC(18:4(6Z,9Z,12Z,15Z)/20:4(8Z,11Z,14Z,17Z)) (SMP0080701); Phosphatidylcholine Biosynthesis PC(18:4(6Z,9Z,12Z,15Z)/20:5(5Z,8Z,11Z,14Z,17Z)) (SMP0080702); Phosphatidylcholine Biosynthesis PC(18:4(6Z,9Z,12Z,15Z)/22:0) (SMP0080703); Phosphatidylcholine Biosynthesis PC(18:4(6Z,9Z,12Z,15Z)/22:1(13Z)) (SMP0080704); Phosphatidylcholine Biosynthesis PC(18:4(6Z,9Z,12Z,15Z)/22:2(13Z,16Z)) (SMP0080705); Phosphatidylcholine Biosynthesis PC(18:4(6Z,9Z,12Z,15Z)/22:4(7Z,10Z,13Z,16Z)) (SMP0080706); Phosphatidylcholine Biosynthesis PC(18:4(6Z,9Z,12Z,15Z)/22:5(4Z,7Z,10Z,13Z,16Z)) (SMP0080707); Phosphatidylcholine Biosynthesis PC(18:4(6Z,9Z,12Z,15Z)/22:5(7Z,10Z,13Z,16Z,19Z)) (SMP0080708)

Protein: Ethanolaminephosphotransferase 1 (gene SELI, UniProt Q17QM4, BMDBP00391) (part 3 of 6)